L1CAM
Organism: Homo sapiens
Protein name: Neural cell adhesion molecule L1

Receptors in cell-cell communication lists:
- CNTN1 (Contactin-1): listed by Baccin 2019 (via LIANA), CellTalkDB, Cellinker (via LIANA), ConnectomeDB2025, EMBRACE (via LIANA), LIANA consensus, LRdb, NicheNet v1, NicheNet v2, OmniPath ligrecextra, Ramilowski 2015, connectomeDB2020, iTALK; plasma membrane; secreted ligand; inferred from the human pair; literature supported; predicted; PMID 7595520
- EGFR (Epidermal growth factor receptor): listed by CellTalkDB, Cellinker (via LIANA), ConnectomeDB2025, EMBRACE (via LIANA), LIANA consensus, LRdb, NicheNet v1, NicheNet v2, OmniPath ligrecextra, Ramilowski 2015, connectomeDB2020, iTALK; plasma membrane; secreted ligand; literature supported; predicted; PMID 14718570, 22815787
- ERBB3 (Receptor tyrosine-protein kinase erbB-3): listed by CellTalkDB, ConnectomeDB2025, EMBRACE (via LIANA), ICELLNET v2, LIANA consensus, LRdb, NicheNet v1, NicheNet v2, OmniPath ligrecextra, Ramilowski 2015, connectomeDB2020, iTALK; Growth factor: EGFR family; plasma membrane; secreted ligand; literature supported; predicted; PMID 22815787
- ERBB2 (Receptor tyrosine-protein kinase erbB-2): listed by Baccin 2019 (via LIANA), CellTalkDB, ConnectomeDB2025, EMBRACE (via LIANA), LIANA consensus, LRdb, NicheNet v2, OmniPath ligrecextra, Ramilowski 2015, connectomeDB2020, iTALK; plasma membrane; secreted ligand; literature supported; PMID 22815787
- ITGA5 (Integrin alpha-5): listed by CellTalkDB, Cellinker (via LIANA), ConnectomeDB2025, EMBRACE (via LIANA), LRdb, NicheNet v1, NicheNet v2, OmniPath ligrecextra, Ramilowski 2015, connectomeDB2020, iTALK; plasma membrane; secreted ligand; literature supported; predicted; PMID 10871287, 8557754, 9396761
- EPHB2 (Ephrin type-B receptor 2): listed by CellTalkDB, EMBRACE (via LIANA), LIANA consensus, LRdb, NicheNet v1, NicheNet v2, OmniPath ligrecextra, Ramilowski 2015, connectomeDB2020, iTALK; plasma membrane; secreted ligand; putative; predicted; PMID 32196115, 22579729
- ITGAV (Integrin alpha-V): listed by CellTalkDB, ConnectomeDB2025, EMBRACE (via LIANA), LRdb, NicheNet v1, NicheNet v2, OmniPath ligrecextra, Ramilowski 2015, connectomeDB2020, iTALK; plasma membrane; secreted ligand; literature supported; predicted; PMID 10871287, 9396761
- FGFR2 (Fibroblast growth factor receptor 2): listed by CellTalkDB, EMBRACE (via LIANA), LIANA consensus, LRdb, OmniPath ligrecextra, Ramilowski 2015, iTALK; putative; PMID 32196115
- ITGAV+ITGB3: listed by CellChatDB (via LIANA), CellChatDB v2, CellPhoneDB (via LIANA), CellPhoneDB v5, Cellinker (via LIANA), ICELLNET v2, LIANA consensus; L1CAM signalling; cell-cell contact; Adhesion by L1CAM; ligand-receptor; Cell adhesion; PMID 9396761
- ALCAM (CD166 antigen): listed by Baccin 2019 (via LIANA), ConnectomeDB2025, ICELLNET v2, NicheNet v1, NicheNet v2, connectomeDB2020; plasma membrane; secreted ligand; predicted; PMID 22983139
- L1CAM (Neural cell adhesion molecule L1): listed by CellChatDB v2, CellPhoneDB v5, ConnectomeDB2025, ICELLNET v2, NicheNet v1, NicheNet v2; L1CAM signalling; cell-cell contact; Adhesion by L1CAM; adhesion-adhesion; Cell adhesion; PMID 18701456, 22983139
- CD9 (CD9 antigen): listed by Baccin 2019 (via LIANA), LIANA consensus, NicheNet v2, connectomeDB2020; plasma membrane; secreted ligand; PMID 8838570
- FGFR1 (Fibroblast growth factor receptor 1): listed by Cellinker (via LIANA), ConnectomeDB2025, NicheNet v1, NicheNet v2; inferred from the human pair; predicted; PMID 18222703
- ITGA4+ITGB7: listed by CellChatDB (via LIANA), CellChatDB v2, Cellinker (via LIANA), LIANA consensus; L1CAM signalling; cell-cell contact; PMID 8557754
- NRP1 (Neuropilin-1): listed by ConnectomeDB2025, HPMR (via LIANA), NicheNet v1, NicheNet v2; predicted; PMID 12456642
- PTPRZ1 (Receptor-type tyrosine-protein phosphatase zeta): listed by Baccin 2019 (via LIANA), LIANA consensus, NicheNet v2, connectomeDB2020; plasma membrane; secreted ligand; PMID 9117260
- ITGB3 (Integrin beta-3): listed by ConnectomeDB2025, NicheNet v1, NicheNet v2; predicted; PMID 9396761
- NCAM1 (Neural cell adhesion molecule 1): listed by Baccin 2019 (via LIANA), NicheNet v1, NicheNet v2
- CHL1 (Neural cell adhesion molecule L1-like protein): listed by Cellinker (via LIANA), NicheNet v2
- EZR+L1CAM: listed by CellPhoneDB v5, OmniPath ligrecextra; Adhesion by L1CAM; ligand-receptor
- ITGA2B (Integrin alpha-IIb): listed by ConnectomeDB2025, NicheNet v1; predicted; PMID 9396761
- ITGA2B+ITGB3: listed by CellPhoneDB v5, ICELLNET v2; Adhesion by L1CAM; ligand-receptor; Cell adhesion; PMID 9396761
- ITGA5+ITGB1: listed by Baccin 2019 (via LIANA), LIANA consensus
- ITGA9 (Integrin alpha-9): listed by ConnectomeDB2025, NicheNet v1; predicted; PMID 10871287
- ITGB1+ITGA5: listed by CellPhoneDB v5, ICELLNET v2; Adhesion by L1CAM; ligand-receptor; Cell adhesion; PMID 9396761
- ITGB1+ITGA9: listed by CellPhoneDB v5, ICELLNET v2; Adhesion by L1CAM; ligand-receptor; Cell adhesion; PMID 10871287
- LVRN (Aminopeptidase Q): listed by Cellinker (via LIANA), NicheNet v2
- PLXNA1 (Plexin-A1): listed by HPMR (via LIANA), NicheNet v2
- CNTN2 (Contactin-2): listed by NicheNet v1; most lists have ligand and receptor the other way round; predicted
- ERBB4 (Receptor tyrosine-protein kinase erbB-4): listed by ICELLNET v2; Growth factor: EGFR family; PMID 22815787
- EZR (Ezrin): listed by NicheNet v2
- ITGA4 (Integrin alpha-4): listed by NicheNet v2
- ITGAV+ITGB1: listed by ICELLNET v2; Cell adhesion; PMID 9396761
- ITGB1 (Integrin beta-1): listed by ConnectomeDB2025; PMID 8557754, 9396761
- ITGB1+ITGAV: listed by CellPhoneDB v5; Adhesion by L1CAM; ligand-receptor
- ITGB7 (Integrin beta-7): listed by NicheNet v2
- NTRK1 (High affinity nerve growth factor receptor): listed by NicheNet v1; predicted
- PRNP (Alternative prion protein): listed by NicheNet v1; predicted